Curated chemical-gene interactions, Comparative Toxicogenomics Database
Organism: Homo sapiens

The compound affects the expression of protein:
- BAX, BCL2, RELA (PMID 22704995)

Interactions in context:
- Acetylcysteine inhibits the reaction [the compound affects the expression of BAX protein] (PMID 22704995)
- Acetylcysteine inhibits the reaction [the compound affects the expression of BCL2 protein] (PMID 22704995)
- Acetylcysteine inhibits the reaction [the compound affects the expression of RELA protein] (PMID 22704995)

Compound: tert-butyl-2-(4,5-dihydrogen-4,4,5,5-tetramethyl-3-O-1H-imidazole-3-cationic-1-oxyl-2-pyrrolidine-1-carboxylic ester) (MeSH C559687)
